Pathway figure: Differential expression analysis of lipid metabolism-related genes in N
Paper: Transcriptomic Survey of How Acetate Addition Affected the Growth in Nannochloropsis oceanica (Suda & Miyashita) R. E. Lee. Yikai Wu, et al. Life (Basel). 2025 Sep;15(9). PMC12471308, F5

Caption: Differential expression analysis of lipid metabolism-related genes in N. oceanica under sodium acetate addition conditions. Differentially expressed genes were mapped onto a lipid metabolism pathway chart, with arrows indicating changes in gene transcription. Arrows of different colors represent varying transcriptional changes: “blue arrows” indicate downregulation of gene expression under sodium acetate addition conditions
